Organism: Mus musculus

Receptors in cell-cell communication lists:
- Plscr4 (Phospholipid scramblase 4): listed by Cain 2020, Skelly 2018

Ligand: BC055324